UDP-N-acetylglucosamine 2-epimerase (EC 5.1.3.14): catalytic mechanism

The non-hydrolysing bacterial UDP-N-acetylglucosamine 2-epimerase catalyses the conversion of UDP-N-acetylglucosamine to UDP-N-acetylmannosamine, an intermediate in the biosynthesis of several cell surface polysaccarides. The enzyme is allosterically regulated by its substrate, UDP-N-acetylglucosamine, a reaction feature specific to the bacterial form of the enzyme. The structure of the enzyme shows homology with the glycosyl transferases.
Reference protein: UDP-N-acetylglucosamine 2-epimerase, wecB (P27828) of Escherichia coli (strain K12)
Reaction: UDP-N-acetyl-alpha-D-glucosamine(2-) (CHEBI:57705) => UDP-N-acetyl-alpha-D-mannosamine(2-) (CHEBI:68623)

Catalytic residues:
- His213 (His213 in PDB 1f6d chain A, CATH 3.40.50.2000): proton shuttle (general acid/base)
- Arg215 (Arg215 in PDB 1f6d chain A, CATH 3.40.50.2000): electrostatic stabiliser
- His246 (His246 in PDB 1f6d chain A, CATH 3.40.50.2000): electrostatic stabiliser
- Glu117 (Glu117 in PDB 1f6d chain A, CATH 3.40.50.2000): electrostatic stabiliser, proton shuttle (general acid/base)
- Glu131 (Glu131 in PDB 1f6d chain A, CATH 3.40.50.2000): electrostatic stabiliser, proton shuttle (general acid/base)
- Asp95 (Asp95 in PDB 1f6d chain A, CATH 3.40.50.2000): electrostatic stabiliser, proton acceptor

Mechanism proposal 1 (rating 3 of 3): The binding of UDP-N-acetylglucosamine to one subunit induces a conformationa change across the dimer interface that converts the dimer partner to the catalytically active form. It has been suggested that the anit-elimination occurs by an E2 character E1 mechanism, with the transition state showing significant oxocarbenium ion character. His 213 is a good candidate for acting as a general acid to the departing UDP, generating an intermediate 2-acetamidoglucal. The subsequent syn re-addition of UDP gives the UDP-N-acetylmannosamine product.
Step 1. 
Step 2. 
Step 3. 
Step 4. 
Step 5. 
Step 6. 
References: A structural basis for the allosteric regulation of non-hydrolysing UDP-GlcNAc 2-epimerases (PMID:18188181); Identification and Mechanism of a Bacterial Hydrolyzing UDP-N-Acetylglucosamine 2-Epimerase† (PMID:15518580); The structure of UDP-N-acetylglucosamine 2-epimerase reveals homology to phosphoglycosyl transferases. (PMID:11106477); doi:10.1021/ja960266z; Mechanism and inhibition of human UDP-GlcNAc 2-epimerase, the key enzyme in sialic acid biosynthesis. (PMID:26980148); Active site mutants of the "non-hydrolyzing" UDP-N-acetylglucosamine 2-epimerase from Escherichia coli. (PMID:15210128)
